Left side:
- N-(4-oxobutylpyrrolinium) ion: CHEBI:228189; formula C8H14NO, charge 1; SMILES O=CCCC[N+]1=CCCC1
Right side:
- 1-formylpyrrolizidine [1-formylpyrrolizidine(1+)]: CHEBI:228186; formula C8H14NO, charge 1; SMILES O=CC1CC[NH+]2CCCC12
Reaction SMILES (left to right): O=CCCC[N+]1=CCCC1>>[H]C(=O)C1CC[NH+]2CCCC12
Status: approved, chemically balanced.

Literature: PMID:35212762

These participants make up RHEA:77931: N-(4-oxobutylpyrrolinium) ion = 1-formylpyrrolizidine
Cross-references: MetaCyc RXN-23693; KEGG R13140
Comment: RHEA:77931 part of RHEA:77907 This reaction may occur spontaneously.
